MNXR157763: D-glucosaminyl L-malate synthase

Reaction: N-acetylglucosaminylmalate (MNXM1092510) + H2O (WATER) = (S)-malyl alpha-D-glucosaminide (MNXM1092994) + acetate (MNXM26)
Not balanced or not checked.
Compounds:
- N-acetylglucosaminylmalate (MNXM1092510; biggM:acgamm)
- H2O (WATER; mnx:WATER), H2O, charge 0, SMILES [H]O[H]
- (S)-malyl alpha-D-glucosaminide (MNXM1092994; chebi:64871), C10H16NO9, charge -1, SMILES [NH3+][C@H]1[C@@H](O[C@@H](CC(=O)[O-])C(=O)[O-])O[C@H](CO)[C@@H](O)[C@@H]1O
- acetate (MNXM26; chebi:30089), C2H3O2, charge -1, SMILES CC(=O)[O-]

The same reaction in each source database:
- BiGG GLCNMS (D-glucosaminyl L-malate synthase): Acetate + Glucosamine malate = H2O H2O + N-acetylglucosaminylmalate
